L-proline biosynthesis in Chlorobium limicola (strain DSM 245 / NBRC 103803 / 6330)

Class: Amino-acid biosynthesis

Sub-pathway: L-glutamate 5-semialdehyde from L-glutamate
Step 2 of 2: Gamma-glutamyl phosphate reductase, gene proA (Clim_1684), UniProt B3EE24, EC 1.2.1.41
  L-glutamate 5-semialdehyde + phosphate + NADP(+) = L-glutamyl 5-phosphate + NADPH + H(+) [RHEA:19541]
  Location: Cytoplasm
  Evidence for the pathway: by sequence model
